Curated chemical-gene interactions, Comparative Toxicogenomics Database
Organism: Rattus norvegicus

Effects on cell and tissue processes:
- the compound results in increased behavioral response to chemical pain (PMID 23006841)

Compound: 13-hydroxy-9,11-octadecadienoic acid (MeSH C024348)
